Organism: Enterobacter sp. (strain 638)

Sub-pathway: S-adenosylmethioninamine from S-adenosyl-L-methionine
Step 1 of 1: S-adenosylmethionine decarboxylase proenzyme, gene speD (Ent638_0668), UniProt A4W6M5, EC 4.1.1.50
  S-adenosyl-L-methionine + H(+) = S-adenosyl 3-(methylsulfanyl)propylamine + CO2 [RHEA:15981]
  Cofactors: pyruvate
  Function: Catalyzes the decarboxylation of S-adenosylmethionine to S-adenosylmethioninamine (dcAdoMet), the propylamine donor required for the synthesis of the polyamines spermine and spermidine from the diamine putrescine.
  Evidence for the pathway: by sequence model

Pathway: S-adenosylmethioninamine biosynthesis (amine and polyamine biosynthesis) in Enterobacter sp. (strain 638).
